Caption: Consequences of TE derepression. When TEs are expressed, they can: A propagate into the genome and induce double strand breaks, leading to TP53-mediated cell cycle arrest, senescence or apoptosis; B produce double strand (ds) RNA, RNA-DNA hybrids, or cytosolic cDNA that will be recognized as pathogens by RLR or cGAS/STING pathway and trigger the expression of type-I and III interferon (IFN) genes through activation of interferon response factor (IRF) or NFkB pathways. C In the absence of transcription, TEs can also rewire the 3D conformation of the genome, play the role of cis-regulatory elements by recruiting transcription factors (TFs), and provide alternative splice sites or alternative promoters. This image was created with Biorender.com and inspired by [15]
Paper: Transposable elements in hematopoietic stem cells upon aging and myeloid malignancies. Emilie Elvira-Matelot, et al. Mob DNA. 2026;17(NA). PMC13312697, F1
Pathway figure: Consequences of TE derepression
